MNXR149497: R06317

Reaction: Aphidicol-16-ene = aphidicolin
Not balanced or not checked.
Compounds:
- Aphidicol-16-ene (MNXM1372025; seedM:cpd08689), C20H32, charge 0, SMILES C=C1CC[C@]23C[C@@H]1C[C@@H]2CC[C@H]1C(C)(C)CCC[C@@]13C
- aphidicolin (MNXM735896; metacycM:CPD-11426), C20H34O4, charge 0, SMILES C[C@@]1(CO)[C@H](O)CC[C@@]2(C)[C@H]1CC[C@H]1C[C@@H]3CC12CC[C@]3(O)CO

The same reaction in each source database:
- ModelSEED rxn04190 (R06317): Aphidicol-16-ene = Aphidicolin
